Relations of Homo sapiens TAS2R9 in Comparative Toxicogenomics Database, through Pathway Commons
Gene-to-gene relations here were derived automatically, often by joining two papers through a shared chemical. They need not mean that one gene acts on the other.

TAS2R9 is affected by CGP 52608 [PMID 28238834]; aflatoxin B1 [PMID 27153756]; benzo[a]pyrene [PMID 27901495]; crocidolite asbestos [PMID 17331233]; propanal [PMID 26079696].
TAS2R9 is in a complex with RORA.